# OapR regulon

Organism: Azorhizobium caulinodans ORS 571
Source: RegPrecise 3
Regulator type: Transcription factor
Size: 1 genes in 1 operons
Method: comparative genomics reconstruction; positions are relative to the first gene's start codon

Regulated operons:
- oapT. Site: CACTGTATCGGT-(6)-ACCATAACAGCT-(17)-ATCTGTATATAT at -80 (score 9.4). Genes: oapT (AZC_0729): Omega-amino acid--pyruvate aminotransferase (EC 2.6.1.18), PLP dependent.

Biological process: Amino acid metabolism
Regulator family: GntR/MocR
Regulator locus tag: AZC_0730
Regulog: OapR - Rhizobiales
